arachidonate:oxygen 12-oxidoreductase
KEGG reaction R01596

[Equation]
Arachidonate + Oxygen <=> 12(S)-HPETE

[Compounds]
- Oxygen (C00007, O2)
- Arachidonate (C00219, C20H32O2)
- 12(S)-HPETE (C05965, C20H32O4)

[Substrate-product pairs]
- Arachidonate / 12(S)-HPETE (RC00561)

[Pathways]
- Arachidonic acid metabolism (map00590)
- Metabolic pathways (map01100)

[Enzymes]
- arachidonate 12-lipoxygenase (EC 1.13.11.31)

[Orthologs]
- arachidonate 12-lipoxygenase (ALOX12, K00458): human ALOX12

[Cross-references]
- RHEA: 10431
